Reaction: 2-Oxoglutarate + 2,6-Dichloroindophenol <-> CO2 + Succinate semialdehyde + Reduced 2,6-dichlorophenolindophenol (SABIO-RK)

Corynebacterium glutamicum: oxoglutarate dehydrogenase (succinyl-transferring) (EC 1.2.4.2).
  2,6-Dichloroindophenol + 2-Oxoglutarate => CO2 + Succinate semialdehyde + Reduced 2,6-dichlorophenolindophenol; rate law Michaelis-Menten; recombinant; pH 7.5; concentration(Mg2+) 0.001 M, concentration(Thiamine diphosphate) 0.0002 M, concentration(2,6-Dichloroindophenol) 0.00023 M, concentration(2-Oxoglutarate) 0 to 0.001 M, Km(2-Oxoglutarate) 1.4e-05 ± 3e-06 M